Metabolic pathways
Organism: Homo sapiens
Source: KEGG-PC, pathway

Members (615):
A4GALT, A8K2L2, A8K596, A8K7J7, A8K7N4, AADAT, AANAT, AASS, ABAT, ABO, ACAA2, ACACA, ACAD8, ACADL, ACADM, ACADS, ACADSB, ACADVL, ACAT1, ACLY, ACMSD, ACOT2, ACOX2, ACOX3, ACSL4, ACSM5, ACSS2, ACSS3, ACY1, ADA, ADH5, ADI1, ADK, ADO, ADPGK, ADSL, ADSS2, AFMID, AGK, AGL, AGMAT, AGPAT1, AGPS, AGXT, AHCYL1, AK4, AKR1A1, AKR1B1, AKR1B10, AKR1C4
AKR1D1, ALAD, ALDH18A1, ALDH1A1, ALDH3A1, ALDH3A2, ALDH4A1, ALDH5A1, ALDH6A1, ALDH7A1, ALDOC, ALG1, ALG10, ALG11, ALG12, ALG13, ALG14, ALG2, ALG3, ALG5, ALG6, ALG8, ALG9, ALLC, ALOX12, ALOX12B, ALOX15, ALOX15B, ALOX5, ALPI, AMACR, AMD1, AMDHD1, AMPD1, AMT, ANPEP, AOC3, AOX1, APIP, APRT, ARG1, ARSB, ASAH1, ASL, ASMT, ASNS, ASPG, ASS1, ATIC, AUH
AZIN2, B2RAU6, B2RD24, B2RWP8, B3GALNT1, B3GALT1, B3GALT2, B3GALT4, B3GALT5, B3GALT6, B3GAT2, B3GNT3, B3GNT5, B3GNT6, B3KN25, B3KRZ3, B4DDQ8, B4DE40, B4DJB4, B4DNK4, B4DT06, B4GALNT1, B4GALT1, B4GALT2, B4GALT3, B4GALT4, B4GALT6, B4GALT7, B4GAT1, BAAT, BCAT2, BCO1, BDH1, BHMT, BPGM, BPNT1, BTD, C1GALT1, CAD, CBR1, CBS, CD38, CDA, CDIPT, CDO1, CDS1, CERS1, CES2, CES5A, CHKA
CHPF2, CHSY1, CKMT2, CMAS, CMBL, CMPK1, CNDP1, CNDP2, COASY, COMT, COQ2, COQ3, COQ5, COQ6, COQ7, CPOX, CPS1, CRLS1, CRYL1, CS, CSAD, CSGALNACT2, CTH, CTPS1, CYP11A1, CYP11B1, CYP11B2, CYP17A1, CYP19A1, CYP1A1, CYP1A2, CYP21A2, CYP27A1, CYP27B1, CYP2E1, CYP2J2, CYP2R1, CYP2U1, CYP3A43, CYP4A11, CYP4A22, CYP4F3, CYP51A1, CYP7A1, CYP8B1, D5KJA2, DAD1, DAO, DBH, DBT
DCK, DCT, DCTD, DCXR, DDC, DEGS1, DGUOK, DHCR24, DHCR7, DHFR, DHODH, DLD, DLST, DMGDH, DNMT3L, DOLK, DPAGT1, DPM1, DPM2, DPM3, DPYD, DPYS, DTYMK, DUT, E5KS60, E5KSL6, E9PCR7, E9PF18, EARS2, EBP, ECHS1, EHHADH, ENPP1, EPHX2, EXT1, EXTL1, EXTL3, F5H5R8, FAH, FASN, FAXDC2, FBP1, FCSK, FDFT1, FDPS, FECH, FH, FLAD1, FPGS, FPGT
FTCD, FUT3, FUT4, FUT5, FUT7, FUT8, FUT9, G6PC2, G6PD, GAL3ST1, GALC, GALE, GALNS, GALNT4, GALT, GAMT, GANAB, GANC, GAPDH, GART, GATM, GBA1, GBE1, GBGT1, GCDH, GCH1, GCK, GCLM, GCNT1, GCNT2, GCNT3, GCNT4, GDA, GFPT1, GFUS, GGPS1, GGT5, GK2, GLB1, GLDC, GLS, GLUD2, GLUL, GLYCTK, GMDS, GMPPB, GMPS, GNE, GNPDA2, GNS
GOT1, GOT2, GPAT3, GPI, GPT2, GRHPR, GSS, GSTZ1, GUK1, GUSB, H6PD, HAAO, HADH, HADHA, HAL, HAO2, HDC, HEXA, HGD, HGSNAT, HIBADH, HIBCH, HLCS, HMBS, HMGCL, HMGCR, HPD, HPGDS, HPRT1, HPSE, HSD11B2, HSD17B10, HSD17B3, HSD17B4, HSD17B6, HSD17B7, HSD3B1, HSD3B7, HYAL1, HYI, IDH1, IDI1, IDO2, IDS, IDUA, IL4I1, IMPA2, INPP1, INPP4B, INPP5B
INPP5J, IPPK, ISYNA1, ITPA, ITPK1, ITPKB, IVD, KDSR, KHK, KMO, KYAT1, KYNU, LAP3, LCT, LDHAL6A, LIAS, LIPT1, LIPT2, LPCAT2, LPCAT4, LSS, LTA4H, LTC4S, MAN1B1, MAN2A2, MAT2B, MCAT, MCCC2, MCEE, MDH1, ME2, ME3, MECR, MGAM, MGAT1, MGAT2, MGAT3, MGAT4B, MGAT4C, MGAT5, MGLL, MLYCD, MMAB, MMUT, MOCS1, MOCS2, MOGAT3, MOGS, MPI, MPST
MRI1, MTAP, MTHFD1, MTHFD2L, MTHFR, MTHFS, MTM1, MTR, MVD, MVK, Mgu, NADK, NADSYN1, NAGLU, NAGS, NANP, NANS, NAPRT, NME5, NMNAT3, NNMT, NNT, NOS3, NSDHL, NT5C, NTPCR, OAT, ODC1, OLAH, OTC, OXSM, PAFAH2, PAH, PAICS, PAPOLA, PAPSS2, PC, PCCA, PCK2, PCYT1A, PCYT2, PDHB, PDXK, PDXP, PEMT, PFAS, PFKP, PGD, PGK2, PGLS
PGP, PGS1, PHGDH, PHOSPHO1, PI4KB, PIGA, PIGB, PIGC, PIGF, PIGH, PIGL, PIGM, PIGN, PIGO, PIGP, PIGQ, PIGV, PIGW, PIGX, PIGY, PIK3C2G, PIK3C3, PIP5K1B, PIPOX, PISD, PLA2G2A, PLAAT3, PLCE1, PLD1, PLPP3, PMM1, PMVK, PNLIPRP2, PNMT, PNP, PNPO, POLE, POLR3K, PON1, PPAT, PPCDC, PPCS, PPOX, PPT1, PRDX4, PRDX6, PRODH, PRODH2, PRPS2, PSAT1
PSPH, PTDSS1, PTDSS2, PTGES, PTGIS, PTGS2, PTS, PYCR3, Q05DA4, Q14CC5, Q2M1H9, Q53Y25, Q53YE7, Q59E93, Q59EI3, Q5DT02, Q5JAM2, Q5QPK2, Q5VZ30, Q6FHV6, Q6IB04, Q6IRT1, Q6NSB3, Q6P1K9, Q6PJ22, Q6TCH8, Q7Z348, Q86V02, Q8IUN7, Q9HBB2, Q9UG47, QARS1, QDPR, QPRT, RDH11, RFK, RGN, RPEL1, RPIA, RRM1, SARDH, SAT2, SC5D, SCLY, SCP2, SDHA, SDR16C5, SDS, SEPHS1, SGMS1
SGMS2, SGPL1, SGSH, SHMT1, SI, SLC27A5, SMPD1, SMS, SORD, SPHK2, SPR, SPTLC1, SQLE, SRM, ST3GAL1, ST3GAL3, ST3GAL4, ST3GAL5, ST3GAL6, ST6GAL1, ST6GALNAC1, ST6GALNAC3, ST6GALNAC5, ST6GALNAC6, ST8SIA1, ST8SIA5, STT3B, SYNJ2, TALDO1, TAT, TBXAS1, TDO2, TGDS, TH, THTPA, TKFC, TKTL2, TM7SF2, TPI1, TPK1, TPO, TRIT1, TUT4, TYMP, TYMS, TYR, TYRP1, UAP1, UCK1, UGCG
UGDH, UGP2, UGT8, UMPS, UPB1, UPP2, UPRT, URAD, UROC1, UROD, UXS1, V9HW40, V9HWE7, XDH, XYLB